Organism: Pan troglodytes (Chimpanzee)

Sub-pathway: L-serine from 3-phospho-D-glycerate
Step 1 of 3: D-3-phosphoglycerate dehydrogenase, gene PHGDH, UniProt A5A6P1, EC 1.1.1.95, 1.1.1.399, 1.1.1.37
  (2R)-3-phosphoglycerate + NAD(+) = 3-phosphooxypyruvate + NADH + H(+) [RHEA:12641]
  (R)-2-hydroxyglutarate + NAD(+) = 2-oxoglutarate + NADH + H(+) [RHEA:49612]
  (S)-malate + NAD(+) = oxaloacetate + NADH + H(+) [RHEA:21432]

Pathway: L-serine biosynthesis (amino-acid biosynthesis) in Pan troglodytes (Chimpanzee).
